Compound: Americine
KEGG compound C09996

Properties
  Formula: C31H39N5O4
  Exact mass: 545.3002
  Mol weight: 545.67

Cross-references
  CAS: 18867-84-0
  PubChem: 12182
  ChEBI: 2632
  KNApSAcK: C00001991
  J-GLOBAL: J92.892E
